# amelotin
KEGG ortholog K25225
Symbol: AMTN

Diseases
* Amelogenesis imperfecta (H00615)

Functional classification
* KEGG Orthology (KO) > Not Included in Pathway or Brite > Unclassified: signaling and cellular processes > Structural proteins

Genes in model organisms
* Homo sapiens (human): AMTN
* Mus musculus (house mouse): Amtn
* Rattus norvegicus (rat): Amtn

References
* Iwasaki K et al. Amelotin--a Novel Secreted, Ameloblast-specific Protein. J Dent Res 84:1127-32 (2005) PMID:16304441
